ModelSEED model template for mycobacteria. Each reaction is followed by the functional roles that bring it into a model.

UDP-glucose + IdB 1027 <=> UDP + Cyanidin 3-O-glucoside (rxn04390; conditional)
Malonyl-CoA + Cyanidin 3-O-glucoside <=> CoA + Cyanidin-3-(6'-malonylglucoside) (rxn04632; conditional)
Malonyl-CoA + Cyanidin-3-(6'-malonylglucoside) <=> CoA + Cyanidin 3-O-3'',6''-O-dimalonylglucoside (rxn07675; conditional)
Malonyl-CoA + Bisdemalonylsalvianin <=> CoA + Monodemalonylsalvianin (rxn04614; conditional)
Malonyl-CoA + Monodemalonylsalvianin <=> CoA + Salvianin (rxn04615; conditional)
Malonyl-CoA + Delphinidin 3-O-(6-O-malonyl-beta-D-glucoside) <=> CoA + Delphinidin 3-O-3'',6''-O-dimalonylglucoside (rxn07676; conditional)
Malonyl-CoA + Shisonin <=> CoA + Malonylshisonin (rxn07700; conditional)
UDP-glucose + Delphin <=> UDP + H+ + Delphinidin 3,5,3'-triglucoside (rxn07702; conditional)
UDP-glucose + Delphinidin 3-O-(6-O-malonyl-beta-D-glucoside) <=> UDP + H+ + Delphinidin 3-O-(6''-O-malonyl)-beta-glucoside-3'-O-beta-glucoside (rxn07703; conditional)
UDP-glucose + Delphinidin 3-O-(6''-O-malonyl)-beta-glucoside-3'-O-beta-glucoside <=> UDP + H+ + Ternatin C5 (rxn07704; conditional)
UDP-L-rhamnose + Cyanidin 3-O-glucoside <=> UDP + H+ + Cyanidin 3-O-rutinoside (rxn04633; conditional)
UDP-glucose + Cyanidin 3-O-rutinoside <=> UDP + H+ + Cyanidin 3-O-rutinoside 5-O-beta-D-glucoside (rxn04634; conditional)
UDP-glucose + Cyanidin 3-O-glucoside <=> UDP + H+ + Cyanin (rxn07113; conditional)
UDPglucuronate + Cyanidin-3-(6'-malonylglucoside) <=> UDP + H+ + Cyanidin-3-O-(6''-O-malonyl-2''-O-glucuronyl)glucoside (rxn07722; conditional)
UDPglucuronate + Cyanidin 3-O-glucoside <=> UDP + H+ + Cyanidin 3-O-(2-O-beta-D-glucuronosyl)-beta-D-glucoside (rxn16479; gapfilling)

The pathway above is Anthocyanin biosynthesis.